KtnB, O-Methyltransferase (MITE MITE0000264; uniprot A2QK65, genpept CAK47959.1)

Organism: Aspergillus niger (strain ATCC MYA-4892 / CBS 513.88 / FGSC A1513)
Cofactors: SAM

Reaction 1: methylation. Methylation of 4,7-O-didemethylsiderin into 7-O-demethylsiderin
  Cc1cc(O)cc2oc(=O)cc(O)c12 => COc1cc(=O)oc2cc(O)cc(C)c12 (Methylation of 4,7-O-didemethylsiderin into 7-O-demethylsiderin) [intermediate]
  reaction SMARTS: [#6:1]1(:[#6:2]:[#6:3](-[#8:14]):[#6:4]:[#6:5]2:[#6:6]:1:[#6:7](:[#6:8]:[#6:9](:[#8:10]:2)=[#8:11])-[#8:12])-[#6:15]>>[#6:1]1(:[#6:2]:[#6:3](-[#8:14]):[#6:4]:[#6:5]2:[#6:6]:1:[#6:7](:[#6:8]:[#6:9](:[#8:10]:2)=[#8:11])-[#8:12]-[#6:13])-[#6:15]
  evidence: Knock-out studies; doi:10.1002/anie.201203603

References: doi:10.1002/anie.201203603